3,6-Dichloro-cis-1,2-dihydroxycyclohexa-3,5-diene (cpd04368) in ModelSEED biochemistry

formula C6H6Cl2O2, charge 0, mass 180.0; SMILES O[C@@H]1C(Cl)=CC=C(Cl)[C@@H]1O; InChIKey NPONHQROCKGAME-OLQVQODUSA-N

Synonyms: (1R,2S)-3,6-dichlorocyclohexa-3,5-diene-1,2-diol; 1,4-dichlorobenzene dihydrodiol; p-dichlorobenzene dihydrodiol

KEGG C07093; MetaCyc 14-DICHLOROBENZENE-DIHYDRODIOL

Formed in:
- NADH + H+ + 3,6-Dichlorocatechol => NAD + 3,6-Dichloro-cis-1,2-dihydroxycyclohexa-3,5-diene (rxn03698, EC 1.3.1.-)
- NADH + O2 + H+ + p-Dichlorobenzene => NAD + 3,6-Dichloro-cis-1,2-dihydroxycyclohexa-3,5-diene (rxn03729, EC 1.14.12.-)
Consumed in:
- NAD + 3,6-Dichloro-cis-1,2-dihydroxycyclohexa-3,5-diene => NADH + ADP + 3,6-Dichlorocatechol (rxn31701, EC 1.3.1.-)